A logical model


Species
- a20
- TGFa
- map3k1
- rac
- nik
- egfr
- IRS1s
- AKT
- pdk1
- sos
- pp2a
- jak2
- ras
- tlr4
- jak1
- map3k7
- rasgap
- STAT11
- shc
- STAT33
- pip2
- STAT3
- pip3
- mkk4
- STAT13
- erk12n
- nfkbn
- casp9
- Ikb
- IFNgr
- mTOR
- sitpec
- JNK12
- IKK
- IL1a
- mdm2
- pak
- GSK3
- cJUN
- STAT1n
- p53
- IGF1
- traf6
- PI3K
- STAT3n
- LPS
- erk12
- p38
- elk1
- TNFa
- ck2
- grb2
- p38n
- atf1
- prak
- atf2
- igfr
- STAT1
- ask1
- cot
- msk12
- HSP27
- IFNg
- CREB
- irs1t
- nfkb
- p90RSKn
- p70S6
- IL6r
- IL6
- cfos
- p90RSK
- mkk7
- mkk6
- HistH3
- traf2
- mkk3
- tnfr
- raf1
- il1r
- JNK12n
- MEK12

Logical rules
- AKT: level 1 if pdk1 >= 1 or pp2a < 1; otherwise 0
   inputs: pdk1 (activates), pp2a (inhibits)
- CREB: level 1 if msk12 >= 1 or p90RSKn >= 1; otherwise 0
   inputs: msk12 (activates), p90RSKn (activates)
- GSK3: level 1 if AKT >= 1; otherwise 0
   inputs: AKT (activates)
- HSP27: level 1 if prak >= 1; otherwise 0
   inputs: prak (activates)
- HistH3: level 1 if msk12 >= 1; otherwise 0
   inputs: msk12 (activates)
- IFNgr: level 1 if IFNg >= 1; otherwise 0
   inputs: IFNg (activates)
- IKK: level 1 if nik >= 1 or map3k1 >= 1 or cot >= 1; otherwise 0
   inputs: nik (activates), map3k1 (activates), cot (activates)
- IL6r: level 1 if IL6 >= 1; otherwise 0
   inputs: IL6 (activates)
- IRS1s: level 1 if erk12 >= 1 or mTOR >= 1; otherwise 0
   inputs: erk12 (activates), mTOR (activates)
- Ikb: level 1 if IKK >= 1; otherwise 0
   inputs: IKK (activates)
- JNK12: level 1 if mkk4 >= 1 or mkk7 >= 1; otherwise 0
   inputs: mkk4 (activates), mkk7 (activates)
- JNK12n: level 1 if JNK12 >= 1; otherwise 0
   inputs: JNK12 (activates)
- MEK12: level 1 if raf1 >= 1 or traf6 >= 1; otherwise 0
   inputs: raf1 (activates), traf6 (activates)
- PI3K: level 1 if irs1t >= 1 or egfr >= 1 or ras >= 1 or tnfr >= 1; otherwise 0
   inputs: irs1t (activates), egfr (activates), ras (activates), tnfr (activates)
- STAT1: level 1 if jak1 >= 1; otherwise 0
   inputs: jak1 (activates)
- STAT11: level 1 if STAT1 >= 1; otherwise 0
   inputs: STAT1 (activates)
- STAT13: level 1 if STAT3 >= 1 or STAT1 >= 1; otherwise 0
   inputs: STAT3 (activates), STAT1 (activates)
- STAT1n: level 1 if p38n >= 1 or STAT11 >= 1 or erk12n >= 1; otherwise 0
   inputs: p38n (activates), STAT11 (activates), erk12n (activates)
- STAT3: level 1 if jak2 >= 1; otherwise 0
   inputs: jak2 (activates)
- STAT33: level 1 if STAT3 >= 1; otherwise 0
   inputs: STAT3 (activates)
- STAT3n: level 1 if STAT33 >= 1 or erk12n >= 1; otherwise 0
   inputs: STAT33 (activates), erk12n (activates)
- ask1: level 1 if traf2 >= 1; otherwise 0
   inputs: traf2 (activates)
- atf1: level 1 if msk12 >= 1; otherwise 0
   inputs: msk12 (activates)
- atf2: level 1 if p38n >= 1 or JNK12n >= 1; otherwise 0
   inputs: p38n (activates), JNK12n (activates)
- cJUN: level 1 if JNK12n >= 1 or ck2 >= 1; otherwise 0
   inputs: JNK12n (activates), ck2 (activates)
- casp9: level 1 if AKT < 1; otherwise 0
   inputs: AKT (inhibits)
- cfos: level 1 if elk1 >= 1 or p90RSKn >= 1 or cJUN >= 1; otherwise 0
   inputs: elk1 (activates), cJUN (activates), p90RSKn (activates)
- cot: level 1 if AKT >= 1; otherwise 0
   inputs: AKT (activates)
- egfr: level 1 if TGFa >= 1; otherwise 0
   inputs: TGFa (activates)
- elk1: level 1 if p38n >= 1 or JNK12n >= 1 or erk12n >= 1; otherwise 0
   inputs: p38n (activates), JNK12n (activates), erk12n (activates)
- erk12: level 1 if MEK12 >= 1; otherwise 0
   inputs: MEK12 (activates)
- erk12n: level 1 if erk12 >= 1; otherwise 0
   inputs: erk12 (activates)
- grb2: level 1 if shc >= 1 or egfr >= 1; otherwise 0
   inputs: shc (activates), egfr (activates)
- igfr: level 1 if IGF1 >= 1; otherwise 0
   inputs: IGF1 (activates)
- il1r: level 1 if IL1a >= 1; otherwise 0
   inputs: IL1a (activates)
- irs1t: level 1 if igfr >= 1 or IRS1s < 1; otherwise 0
   inputs: igfr (activates), IRS1s (inhibits)
- jak1: level 1 if IFNgr >= 1 or egfr >= 1; otherwise 0
   inputs: IFNgr (activates), egfr (activates)
- jak2: level 1 if IL6r >= 1; otherwise 0
   inputs: IL6r (activates)
- mTOR: level 1 if AKT >= 1; otherwise 0
   inputs: AKT (activates)
- map3k1: level 1 if rac >= 1 or sitpec >= 1 or ras >= 1; otherwise 0
   inputs: rac (activates), sitpec (activates), ras (activates)
- map3k7: level 1 if traf2 >= 1 or traf6 >= 1; otherwise 0
   inputs: traf2 (activates), traf6 (activates)
- mdm2: level 1 if AKT < 1; otherwise 0
   inputs: AKT (inhibits)
- mkk3: level 1 if map3k7 >= 1; otherwise 0
   inputs: map3k7 (activates)
- mkk4: level 1 if map3k1 >= 1 or ask1 >= 1 or map3k7 >= 1; otherwise 0
   inputs: map3k1 (activates), ask1 (activates), map3k7 (activates)
- mkk6: level 1 if map3k7 >= 1; otherwise 0
   inputs: map3k7 (activates)
- mkk7: level 1 if map3k1 >= 1 or ask1 >= 1 or map3k7 >= 1; otherwise 0
   inputs: map3k1 (activates), ask1 (activates), map3k7 (activates)
- msk12: level 1 if p38n >= 1 or erk12n >= 1; otherwise 0
   inputs: p38n (activates), erk12n (activates)
- nfkb: level 1 if Ikb >= 1; otherwise 0
   inputs: Ikb (activates)
- nfkbn: level 1 if nfkb >= 1; otherwise 0
   inputs: nfkb (activates)
- nik: level 1 if map3k7 >= 1; otherwise 0
   inputs: map3k7 (activates)
- p38: level 1 if mkk3 >= 1 or mkk4 >= 1 or mkk6 >= 1; otherwise 0
   inputs: mkk3 (activates), mkk4 (activates), mkk6 (activates)
- p38n: level 1 if p38 >= 1; otherwise 0
   inputs: p38 (activates)
- p53: level 1 if mdm2 >= 1 or JNK12n >= 1; otherwise 0
   inputs: mdm2 (activates), JNK12n (activates)
- p70S6: level 1 if erk12 >= 1 or pdk1 >= 1 or mTOR >= 1; otherwise 0
   inputs: erk12 (activates), pdk1 (activates), mTOR (activates)
- p90RSK: level 1 if MEK12 >= 1; otherwise 0
   inputs: MEK12 (activates)
- p90RSKn: level 1 if p90RSK >= 1; otherwise 0
   inputs: p90RSK (activates)
- pak: level 1 if rac >= 1 or AKT < 1; otherwise 0
   inputs: rac (activates), AKT (inhibits)
- pdk1: level 1 if pip3 >= 1; otherwise 0
   inputs: pip3 (activates)
- pip3: level 1 if pip2 >= 1 or PI3K >= 1; otherwise 0
   inputs: PI3K (activates), pip2 (activates)
- prak: level 1 if erk12 >= 1 or mkk3 >= 1 or p38 >= 1; otherwise 0
   inputs: erk12 (activates), mkk3 (activates), p38 (activates)
- rac: level 1 if PI3K >= 1; otherwise 0
   inputs: PI3K (activates)
- raf1: level 1 if pak >= 1 or ras >= 1; otherwise 0
   inputs: pak (activates), ras (activates)
- ras: level 1 if sos >= 1 or rasgap < 1 or AKT < 1; otherwise 0
   inputs: sos (activates), rasgap (inhibits), AKT (inhibits)
- rasgap: level 1 if egfr >= 1; otherwise 0
   inputs: egfr (activates)
- shc: level 1 if igfr >= 1 or egfr >= 1; otherwise 0
   inputs: igfr (activates), egfr (activates)
- sitpec: level 1 if traf6 >= 1; otherwise 0
   inputs: traf6 (activates)
- sos: level 1 if erk12 < 1 or grb2 >= 1; otherwise 0
   inputs: grb2 (activates), erk12 (inhibits)
- tlr4: level 1 if LPS >= 1; otherwise 0
   inputs: LPS (activates)
- tnfr: level 1 if TNFa >= 1; otherwise 0
   inputs: TNFa (activates)
- traf2: level 1 if tnfr >= 1; otherwise 0
   inputs: tnfr (activates)
- traf6: level 1 if a20 < 1 or il1r >= 1 or tlr4 >= 1; otherwise 0
   inputs: il1r (activates), tlr4 (activates), a20 (inhibits)

This is Terfve2012 - Signalling in liver cancer - logical model (SBML model, repository sybila/biodivine-boolean-models).